EC 3.2.1.132, chitosanase (SABIO-RK enzyme)
Other names: chitosan N-acetylglucosaminohydrolase
Class: Hydrolases > Glycosidases > Hydrolysing O-glycosyl compounds

Reactions measured:
- H2O + Chitosan <-> Chitosan + D-Glucosaminide